Isoflavonoid biosynthesis (KEGG pathway; reactions matched in BKMS-react)

- 2'-hydroxydaidzein reductase (EC 1.3.1.51): 2'-hydroxy-2,3-dihydrodaidzein + NADP+ = 2'-hydroxydaidzein + NADPH + H+
   note: natural substrates
   ids: KEGG R03962; MetaCyc RXN-4502; BRENDA BR1199
- 2'-hydroxyisoflavone reductase (EC 1.3.1.45); 2'-hydroxydaidzein reductase (EC 1.3.1.51): vestitone + NADP+ = 2'-hydroxyformononetin + NADPH + H+
   note: isoflavone reductase; natural substrates
   ids: KEGG R06562; MetaCyc RXN-3562; BRENDA BR36827
- biochanin-A reductase (EC 1.3.1.46): dihydrobiochanin A + NADP+ = biochanin A + NADPH + H+
   note: biochanin-A reductase; natural substrates
   ids: KEGG R02954; MetaCyc BIOCHANIN-A-REDUCTASE-RXN; BRENDA BR36828
- isoflavone-7-O-beta-glucoside 6''-O-malonyltransferase (EC 2.3.1.115): malonyl-CoA + biochanin A 7-O-beta-D-glucoside = CoA + biochanin A 7-O-(6-O-malonyl-beta-D-glucoside)
   note: isoflavone-7-O-beta-glucoside 6''-O-malonyltransferase; natural substrates
   ids: KEGG R06796; MetaCyc RXN-4703; BRENDA BR43978
- isoflavone-7-O-beta-glucoside 6''-O-malonyltransferase (EC 2.3.1.115): malonyl-CoA + formononetin 7-O-glucoside = CoA + formononetin 7-O-glucoside-6''-O-malonylester
   note: natural substrates
   ids: KEGG R07731; MetaCyc RXN-4762; BRENDA BS320324
- isoflavone-7-O-beta-glucoside 6''-O-malonyltransferase (EC 2.3.1.115): malonyl-CoA + daidzein 7-O-glucoside = CoA + daidzein 7-O-glucoside 6''-O-malonylester
   note: The malonylation of isoflavone glucosides has been suggested to be prerequisite for efficient passage of those compounds through the tonoplast. Malonylation renders the isoflavone glucosides more water soluble, consequently more suitable for vacuole storage. The malonylation step has been discussed as final step of the isoflavone conjugates biosynthesis |CITS: [6639051]|.  However, the isoflavone-7-O-glucoside 6"-malonate malonyltransferase activity had been found strongly inhibited by distinct isoflavone-specific malonylesterase and glucohydrolase activities in crude extracts of Cicer arietinum which rather points to the existence of an isoflavone conjugate cycle with a subcellular compartmentation of the enzyme |CITS: [6497385]| .; natural substrates
   ids: KEGG R07721; MetaCyc RXN-3585; BRENDA BS320328
- isoflavone-7-O-beta-glucoside 6''-O-malonyltransferase (EC 2.3.1.115): malonyl-CoA + (-)-maackiain 3-O-beta-D-glucoside = CoA + (-)-maackiain 3-O-(6-O-malonyl)-beta-D-glucoside
   note: natural substrates
   ids: KEGG R07754; MetaCyc RXN-4320; BRENDA BS320329
- isoflavone-7-O-beta-glucoside 6''-O-malonyltransferase (EC 2.3.1.115): (-)-Medicocarpin + Malonyl-CoA <=> Medicarpin 3-O-glucoside-6'-malonate + CoA
   note: natural substrates
   ids: KEGG R07741; MetaCyc RXN-4204
- isoflavone-7-O-beta-glucoside 6''-O-malonyltransferase (EC 2.3.1.115): Glycitin + Malonyl-CoA <=> Malonylglycitin + CoA
   note: natural substrates
   ids: KEGG R07719
- trihydroxypterocarpan dimethylallyltransferase (EC 2.5.1.36): dimethylallyl diphosphate + (6aS,11aS)-3,6a,9-trihydroxypterocarpan = diphosphate + 2-dimethylallyl-(6aS,11aS)-3,6a,9-trihydroxypterocarpan
   note: natural substrates
   ids: KEGG R07271; MetaCyc RXN-4510; BRENDA BR44283
- trihydroxypterocarpan dimethylallyltransferase (EC 2.5.1.36): dimethylallyl diphosphate + (6aS,11aS)-3,6a,9-trihydroxypterocarpan = diphosphate + 4-dimethylallyl-(6aS,11aS)-3,6a,9-trihydroxypterocarpan
   note: natural substrates
   ids: KEGG R07272; MetaCyc RXN-4509; BRENDA BR47362
- (+)-6a-hydroxymaackiain 3-O-methyltransferase (EC 2.1.1.270): S-adenosyl-L-methionine + (+)-6a-hydroxymaackiain = S-adenosyl-L-homocysteine + (+)-pisatin
   note: natural substrates
   ids: KEGG R07750; MetaCyc RXN-4002; SABIO-RK 14605; BRENDA BR49300
- 2,7,4'-trihydroxyisoflavanone 4'-O-methyltransferase (EC 2.1.1.212): S-adenosyl-L-methionine + 2,4',7-trihydroxyisoflavanone = S-adenosyl-L-homocysteine + 2,7-dihydroxy-4'-methoxyisoflavanone
   note: natural substrates
   ids: KEGG R07722; MetaCyc RXN-3624; SABIO-RK 14604; BRENDA BR49705
- isoflavone 4'-O-methyltransferase (EC 2.1.1.46); flavonoid 4'-O-methyltransferase (EC 2.1.1.231): S-adenosyl-L-methionine + daidzein = S-adenosyl-L-homocysteine + formononetin
   note: Requires Mg2+ for activity. The enzyme catalyses the methylation of daidzein and genistein. It does not methylate naringenin, apigenin, luteolin or kaempferol.; natural substrates
   ids: KEGG R06564; MetaCyc RXN-3542; BRENDA BS289634
- kaempferol 4'-O-methyltransferase (EC 2.1.1.155); flavonoid 4'-O-methyltransferase (EC 2.1.1.231); isoflavone 4'-O-methyltransferase (EC 2.1.1.46): S-adenosyl-L-methionine + genistein = S-adenosyl-L-homocysteine + biochanin A
   note: Requires Mg2+ for activity. The enzyme catalyses the methylation of daidzein and genistein. It does not methylate naringenin, apigenin, luteolin or kaempferol.; natural substrates
   ids: KEGG R02931; MetaCyc RXN-3645; BRENDA BS289635
- flavonoid 7-O-methyltransferase (EC 2.1.1.B75); isoflavone 7-O-methyltransferase (EC 2.1.1.150): S-adenosyl-L-methionine + 7,4'-dihydroxyisoflavone = S-adenosyl-L-homocysteine + 4'-hydroxy-7-methoxyisoflavone
   note: Isoflavone O-methylation is a key reaction for the formation of pterocarpan phytoalexins such as medicarpin. Isoflavone specific O-methyltransferases have been purified expressing a high in vitro affinity for the methylation of the A-ring 7-hydroxyl group of daidzein.  The resulting product, isoformononetin (7-O-methyldaidzein), is a rare naturally occurring compound which is unlikely to be involved in the formation of medicarpin. No products of the 7-O-methylation of daidzein have been demonstrated to accumulate in elicited alfalfa cell cultures suggesting that this reaction may not occur in vivo.  Recently, a daidzein-7-O-methyltransferase (D7OMT) has been purified from Glycyrrhiza echinata. |CITS: [12610212]| The distinct biochemistry of D7OMT and the distant phylogenetic relationship to another O-methyltransferase (2,7,4'-trihydroxyisoflavanone 4'-O-methyltransferase  - HI4'OMT)  acting specifically on 2,7,4'-trihydroxyisoflavanone implies a new scheme of formonetin biosynthesis  which excludes the 4-O-methylation of daidzein.; natural substrates, protein
   ids: KEGG R07724; MetaCyc RXN-3481; BRENDA BS413574
- isoflavone 7-O-methyltransferase (EC 2.1.1.150); kaempferol 4'-O-methyltransferase (EC 2.1.1.155); flavonoid 7-O-methyltransferase (EC 2.1.1.B75): S-adenosyl-L-methionine + 5,7,4'-trihydroxyisoflavone = S-adenosyl-L-homocysteine + 5,4'-dihydroxy-7-methoxyisoflavone
   note: isoflavone 7-O-methyltransferase; natural substrates
   ids: KEGG R06794; MetaCyc RXN-3642; SABIO-RK 6369; BRENDA BS415232
- isoflavone-7-O-beta-glucoside 6''-O-malonyltransferase (EC 2.3.1.115): malonyl CoA + genistein 7-O-glucoside = CoA + genistein 7-O-glucoside 6''-O-malonylester
   note: The malonylation of isoflavone glucosides has been suggested to be prerequisite for efficient passage of those compounds through the tonoplast. Malonylation renders the isoflavone glucosides more water soluble, consequently more suitable for vacuole storage. The malonylation step has been discussed as final step of the isoflavone conjugates biosynthesis |CITS: [6639051]|.  However, the isoflavone-7-O-glucoside 6"-malonate malonyltransferase activity had been found strongly inhibited by distinct isoflavone-specific malonylesterase and glucohydrolase activities in crude extracts of Cicer arietinum, which rather points at the existence of an isoflavone conjugate cycle with a subcellular compartmentation of the enzyme |CITS: [6497385]|.; natural substrates
   ids: KEGG R07757; MetaCyc RXN-3583; BRENDA BS320325
- isoflavone 7-O-glucosyltransferase (EC 2.4.1.170) [Homo sapiens UGT3A1, UGT3A2; Mus musculus Ugt3a1, Ugt3a2]: UDP-glucose + biochanin A = UDP + biochanin A 7-O-beta-D-glucoside
   note: isoflavone 7-O-glucosyltransferase; natural substrates
   ids: KEGG R06795; MetaCyc RXN-4702; BRENDA BS322255
- isoflavone 7-O-glucosyltransferase (EC 2.4.1.170) [Homo sapiens UGT3A1, UGT3A2; Mus musculus Ugt3a1, Ugt3a2]; phenol beta-glucosyltransferase (EC 2.4.1.35): UDP-glucose + formononetin = UDP + formononetin 7-O-beta-D-glucoside
   note: natural substrates
   ids: KEGG R07729; MetaCyc RXN-4761; BRENDA BS322256
- isoflavone 7-O-glucosyltransferase (EC 2.4.1.170) [Homo sapiens UGT3A1, UGT3A2; Mus musculus Ugt3a1, Ugt3a2]; flavone 7-O-beta-glucosyltransferase (EC 2.4.1.81): UDP-glucose + genistein = UDP + genistein 7-O-beta-D-glucoside
   note: Plant glucosyltransferases are recognized to possess a pronounced capability to glucosylate a broad range of various compounds, ranging from phenols, aromatic acids, coumarins, cyanogenic glucosides, glucosinolates  to flavonoids, anthocyanins and monolignols. The glucosylation of selected isoflavones is the first committed reaction towards the interconversion cycle of isoflavone conjugates. The remarkable high specificity of the purified glucosyltransferase for such isoflavones underlines the involvement of those conjugates in the flexible production of defense compounds in legumes.; natural substrates
   ids: KEGG R02932; MetaCyc RXN-3581; SABIO-RK 2791; BRENDA BS322257
- isoflavone 7-O-glucosyltransferase (EC 2.4.1.170) [Homo sapiens UGT3A1, UGT3A2; Mus musculus Ugt3a1, Ugt3a2]; flavone 7-O-beta-glucosyltransferase (EC 2.4.1.81): UDP-glucose + daidzein = UDP + daidzein 7-O-beta-D-glucoside
   note: Plant glucosyltransferases are recognized to possess a pronounced capability to glucosylate a broad range of various compounds, ranging from phenols, aromatic acids, coumarins, cyanogenic glucosides, glucosinolates  to flavonoids, anthocyanins and monolignols. The glucosylation of selected isoflavones is the first committed reaction towards the interconversion cycle of isoflavone conjugates. The remarkable high specificity of the purified glucosyltransferase for such isoflavones underlines the involvement of those conjugates in the flexible production of defense compounds in legumes.; natural substrates
   ids: KEGG R07720; MetaCyc RXN-3584; BRENDA BS322258
- isoflavone 7-O-glucosyltransferase (EC 2.4.1.170) [Homo sapiens UGT3A1, UGT3A2; Mus musculus Ugt3a1, Ugt3a2]: Medicarpin + UDP-glucose <=> (-)-Medicocarpin + UDP
   note: natural substrates
   ids: KEGG R07740; MetaCyc RXN-4201
- isoflavone 7-O-glucosyltransferase (EC 2.4.1.170) [Homo sapiens UGT3A1, UGT3A2; Mus musculus Ugt3a1, Ugt3a2]: (-)-Maackiain + UDP-glucose <=> Trifolirhizin + UDP
   note: natural substrates
   ids: KEGG R07753; MetaCyc RXN-4319
- isoflavone 7-O-glucosyltransferase (EC 2.4.1.170) [Homo sapiens UGT3A1, UGT3A2; Mus musculus Ugt3a1, Ugt3a2]: Glycitein + UDP-glucose <=> Glycitin + UDP
   note: natural substrates
   ids: KEGG R07718
- anthocyanidin synthase (EC 1.14.20.4) [Arabidopsis thaliana LDOX]; flavone synthase I (EC 1.14.20.5): (2S)-naringenin + 2-oxoglutarate + O2 = apigenin + succinate + H2O + CO2
   note: flavone synthase I; natural substrates
   ids: KEGG R02445; MetaCyc RXN-7686; BRENDA BS371268
- 2-hydroxyisoflavanone synthase (EC 1.14.14.87): (2S)-naringenin + O2 + [reduced NADPH-hemoprotein reductase] = 2,4',5,7-tetrahydroxyisoflavanone + H2O + [oxidized NADPH-hemoprotein reductase]
   note: natural substrates, generic, protein
   ids: KEGG R07778; BRENDA BR50515
- flavone synthase I (EC 1.14.20.5): liquiritigenin + 2-oxoglutarate + O2 = 7,4'-dihydroxyflavone + succinate + CO2 + H2O
   note: natural substrates
   ids: KEGG R07712; BRENDA BS397707
- (3R)-2'-hydroxyisoflavanone reductase (EC 1.1.1.348): (3R)-vestitone + NADPH + H+ = (3R,4R)-4'-methoxyisoflavan-2',4,7-triol + NADP+
   note: vestitione reductase; natural substrates
   ids: KEGG R07737; MetaCyc RXN-3601; BRENDA BS421737
- isoflavone 3'-hydroxylase (EC 1.14.14.88): formononetin + [reduced NADPH-hemoprotein reductase] + O2 = calycosin + [oxidized NADPH-hemoprotein reductase] + H2O
   note: natural substrates, generic, protein
   ids: KEGG R03006; BRENDA BR29141
- 4'-methoxyisoflavone 2'-hydroxylase (EC 1.14.14.89); isoflavone 2'-hydroxylase (EC 1.14.14.90): formononetin + [reduced NADPH-hemoprotein reductase] + O2 = 2'-hydroxyformononetin + [oxidized NADPH-hemoprotein reductase] + H2O
   note: natural substrates, generic, protein
   ids: KEGG R06560; BRENDA BR29142
- 3,9-dihydroxypterocarpan 6a-monooxygenase (EC 1.14.14.93): (6aR,11aR)-3,9-dihydroxypterocarpan + [reduced NADPH-hemoprotein reductase] + O2 = (6aS,11aS)-3,6a,9-trihydroxypterocarpan + [oxidized NADPH-hemoprotein reductase] + H2O
   note: natural substrates, generic, protein
   ids: KEGG R03452; BRENDA BR36760
- glyceollin synthase (EC 1.14.14.135): 2-dimethylallyl-(6aS,11aS)-3,6a,9-trihydroxypterocarpan + [reduced NADPH-hemoprotein reductase] + O2 = glyceollin II + [oxidized NADPH-hemoprotein reductase] + 2 H2O
   note: natural substrates, generic, protein
   ids: KEGG R07195; BRENDA BR48493
- pseudobaptigenin synthase (EC 1.14.19.63): calycosin + [reduced NADPH-hemoprotein reductase] + O2 = pseudobaptigenin + [oxidized NADPH-hemoprotein reductase] + 2 H2O
   note: natural substrates, generic, protein
   ids: KEGG R07745; BRENDA BR49422
- 2-hydroxyisoflavanone synthase (EC 1.14.14.87): liquiritigenin + O2 + [reduced NADPH-hemoprotein reductase] = 2,4',7-trihydroxyisoflavanone + H2O + [oxidized NADPH-hemoprotein reductase]
   note: natural substrates, generic, protein
   ids: KEGG R07777; BRENDA BR49825
- glyceollin synthase (EC 1.14.14.135): 2-dimethylallyl-(6aS,11aS)-3,6a,9-trihydroxypterocarpan + [reduced NADPH-hemoprotein reductase] + O2 = glyceollin III + [oxidized NADPH-hemoprotein reductase] + 2 H2O
   note: natural substrates, generic, protein
   ids: KEGG R07196; BRENDA BR52438
- glyceollin synthase (EC 1.14.14.135): 4-dimethylallyl-(6aS,11aS)-3,6a,9-trihydroxypterocarpan + [reduced NADPH-hemoprotein reductase] + O2 = glyceollin I + [oxidized NADPH-hemoprotein reductase] + 2 H2O
   note: natural substrates, generic, protein
   ids: KEGG R07197,R07357; BRENDA BR52439
- isoflavone 3'-hydroxylase (EC 1.14.14.88): biochanin A + [reduced NADPH-hemoprotein reductase] + O2 = pratensein + [oxidized NADPH-hemoprotein reductase] + H2O
   note: natural substrates, generic, protein
   ids: KEGG R07776; BRENDA BS186715
- 4'-methoxyisoflavone 2'-hydroxylase (EC 1.14.14.89); isoflavone 2'-hydroxylase (EC 1.14.14.90): biochanin A + [reduced NADPH-hemoprotein reductase] + O2 = 2'-hydroxybiochanin A + [oxidized NADPH-hemoprotein reductase] + H2O
   note: natural substrates, generic, protein
   ids: KEGG R06561; BRENDA BS186718
- 4'-methoxyisoflavone 2'-hydroxylase (EC 1.14.14.89); isoflavone 2'-hydroxylase (EC 1.14.14.90): daidzein + [reduced NADPH-hemoprotein reductase] + O2 = 2'-hydroxydaidzein + [oxidized NADPH-hemoprotein reductase] + H2O
   note: natural substrates, generic, protein
   ids: KEGG R06606; BRENDA BS186719
- 4'-methoxyisoflavone 2'-hydroxylase (EC 1.14.14.89); isoflavone 2'-hydroxylase (EC 1.14.14.90): genistein + [reduced NADPH-hemoprotein reductase] + O2 = 2'-hydroxygenistein + [oxidized NADPH-hemoprotein reductase] + H2O
   note: natural substrates, generic, protein
   ids: KEGG R06607; BRENDA BS186720
-  (EC 1.14.13): Liquiritigenin + NADPH + H+ + Oxygen <=> 6,7,4'-Trihydroxyflavanone + NADP+ + H2O
   note: flavonoid 6-hydroxylase; natural substrates
   ids: KEGG R07711
- pterocarpan synthase (EC 4.2.1.139): 7,2-dihydroxy-4-methoxyisoflavanol = (-)-medicarpin + H2O
   note: natural substrates
   ids: KEGG R07738; MetaCyc RXN-3602; BRENDA BS422705,BS444182
- 2-hydroxyisoflavanone synthase (EC 1.14.14.87): 6,7,4'-Trihydroxyflavanone + Oxygen + [Reduced NADPH---hemoprotein reductase] <=> 2,6,7,4'-Tetrahydroxyisoflavanone + H2O + [Oxidized NADPH---hemoprotein reductase]
   note: natural substrates, generic, protein
   ids: KEGG R07715
- isoflavone 2'-hydroxylase (EC 1.14.14.90): Pseudobaptigenin + [Reduced NADPH---hemoprotein reductase] + Oxygen <=> 2',7-Dihydroxy-4',5'-methylenedioxyisoflavone + [Oxidized NADPH---hemoprotein reductase] + H2O
   note: natural substrates, generic, protein
   ids: KEGG R07746
- no enzyme assigned: 2'-Hydroxydihydrodaidzein + NADPH + H+ <=> 3,9-Dihydroxypterocarpan + NADP+ + H2O
   note: natural substrates
   ids: KEGG R07728
- no enzyme assigned: Formononetin 7-O-glucoside-6''-O-malonate <=> Ononin
   note: isoflavone malonylglucoside malonylesterase; natural substrates
   ids: KEGG R07732
- no enzyme assigned: (-)-Sophorol + NADPH + H+ <=> (-)-Maackiain + NADP+ + H2O
   note: natural substrates
   ids: KEGG R07752
- no enzyme assigned: (-)-Maackiain-3-O-glucosyl-6''-O-malonate <=> Trifolirhizin
   note: isoflavone malonylglucoside malonylesterase; natural substrates
   ids: KEGG R07755
- no enzyme assigned: 2'-Hydroxyformononetin <=> 7-Hydroxy-2',4',5'-trimethoxyisoflavone
   note: multi-step reaction   incomplete reaction; natural substrates, multi-step reaction
   ids: KEGG R07735
- no enzyme assigned: Medicarpin 3-O-glucoside-6'-malonate <=> (-)-Medicocarpin
   note: isoflavone malonylglucoside malonylesterase; natural substrates
   ids: KEGG R07742
- no enzyme assigned; 2-hydroxyisoflavanone dehydratase (EC 4.2.1.105): 2,7-dihydroxy-4'-methoxyisoflavanone = formononetin + H2O
   note: natural substrates
   ids: KEGG R07723; MetaCyc RXN-3625; SABIO-RK 10557; BRENDA BS378892
- no enzyme assigned: (-)-Medicocarpin <=> Medicarpin
   note: isoflavone glucoside glucosidase; natural substrates
   ids: KEGG R07743
- no enzyme assigned: Trifolirhizin <=> (-)-Maackiain
   note: isoflavone glucoside glucosidase; natural substrates
   ids: KEGG R07756
- 2-hydroxyisoflavanone dehydratase (EC 4.2.1.105): 2,4',5,7-tetrahydroxyisoflavanone = genistein + H2O
   note: 2-hydroxyisoflavanone dehydratase; natural substrates
   ids: KEGG R06793; SABIO-RK 10560; BRENDA BR50563
- no enzyme assigned: Calycosin <=> Rotenone
   note: unclear reaction   multi-step reaction   incomplete reaction; natural substrates, multi-step reaction
   ids: KEGG R07744
- 2-hydroxyisoflavanone dehydratase (EC 4.2.1.105): 2,4',7-trihydroxyisoflavanone = daidzein + H2O
   note: natural substrates
   ids: KEGG R07317; MetaCyc RXN-3284; SABIO-RK 8492; BRENDA BR48537
- no enzyme assigned: 2,6,7,4'-Tetrahydroxyisoflavanone <=> 4',6,7-Trihydroxyisoflavone
   note: unclear reaction; natural substrates
   ids: KEGG R07716
- 2'-hydroxyisoflavone reductase (EC 1.3.1.45): 2',7-dihydroxy-4',5'-methylenedioxyisoflavone + NADPH = (3R)2',7-dihydroxy-dihydro-4',5'-methylenedioxyisoflavone + NADP+
   note: natural substrates
   ids: KEGG R07751; MetaCyc RXN-3766; BRENDA BS258567
- 2'-hydroxyisoflavone reductase (EC 1.3.1.45): 2',7-Dihydroxy-4',5'-methylenedioxyisoflavone + NADPH + H+ <=> (+)-Sophorol + NADP+
   note: natural substrates
   ids: KEGG R07747
- no enzyme assigned: Ononin <=> Formononetin
   note: isoflavone glucoside glucosidase; natural substrates
   ids: KEGG R07733
- no enzyme assigned: 7-Hydroxy-2',4',5'-trimethoxyisoflavone <=> 9-Demethylmunduserone
   note: unclear reaction; natural substrates
   ids: KEGG R07736; MetaCyc RXN-9057
-  (EC 1.23.1);  (EC 1.3.1);  (EC 1.1.1): Medicarpin + NADPH + H+ <=> (-)-Vestitol + NADP+
   note: pterocarpan reductase   possibly intermediate (quinone methide); natural substrates
   ids: KEGG R07739; MetaCyc RXN-16255,RXN-8936
- no enzyme assigned: Daidzein <=> Anhydroglycinol
   note: unclear reaction   multi-step reaction   incomplete reaction; natural substrates, multi-step reaction
   ids: KEGG R07725
- no enzyme assigned: 4',6,7-Trihydroxyisoflavone <=> Glycitein
   note: unclear reaction; natural substrates
   ids: KEGG R07717
- no enzyme assigned: (+)-Sophorol + NADPH + H+ <=> (+)-Maackiain + NADP+ + H2O
   note: natural substrates
   ids: KEGG R07748
- no enzyme assigned: Anhydroglycinol <=> Coumestrol
   note: unclear reaction; No enzyme has been characterized. The naure of the oxidation reaction is unknown.; natural substrates
   ids: KEGG R07726; MetaCyc RXN-11643
- no enzyme assigned: (+)-Maackiain <=> (+)-6a-Hydroxymaackiain
   note: unclear reaction; natural substrates
   ids: KEGG R07749
Gene names in square brackets are Swiss-Prot proteins with that EC number.